Possible Homo sapiens genes, matched automatically to the figure's text: MAPK1, MAPK12, ZNF143, MAPK10, MAPK3, MAPK14, MAPK9, MAPK13, RIMS1, MAPK8, MAPK11

Caption: Schematic representation of the CWI pathway and its activation by sensor clustering. Wsc1 is depicted as a plasma membrane-spanning sensor that clusters upon the application of cell surface stress. Its cytoplasmic tail interacts with the GDP/GTP exchange factor Rom2, which activates the small GTPase Rho1 by catalyzing nucleotide exchange. Rho1-GTP then interacts with the sole yeast protein kinase C (Pkc1), which activates a conserved mitogen-activated protein kinase (MAPK) cascade comprising the MAPKKK Bck1, a pair of MAPKKs (Mkk1, Mkk2), and the MAPK Slt2. Target transcription factors are the SBF complex, which regulates cell cycle progression, and Rlm1, which activates genes whose products are required for cell wall synthesis, composition, and remodeling.
Paper: Up against the Wall: Is Yeast Cell Wall Integrity Ensured by Mechanosensing in Plasma Membrane Microdomains?. Christian Kock, et al. Appl Environ Microbiol. 2015 Feb;81(3):806-811. PMC4292499, F1
Pathway figure: The CWI pathway and its activation by sensor clustering
